MNXR161171: Phospholipid: diacylglycerol acyltransferase (20:5(5Z,8Z,11Z,14Z,17Z)/20:5(5Z,8Z,11Z,14Z,17Z)/16:0)

Reaction: 1,2-Diacyl-sn-glycerol(20:5(5Z,8Z,11Z,14Z,17Z)/20:5(5Z,8Z,11Z,14Z,17Z)) (MNXM1091561) + Phosphatidylcholine(18:2(9Z,12Z)/16:0) (MNXM1093779) = 1-18:2(9Z,12Z)-2-lysophosphatidylcholine (MNXM1091653) + Triacylglycerol (20:5(5Z,8Z,11Z,14Z,17Z)/20:5(5Z,8Z,11Z,14Z,17Z)/16:0) (MNXM1094226)
Not balanced or not checked.
Compounds:
- 1,2-Diacyl-sn-glycerol(20:5(5Z,8Z,11Z,14Z,17Z)/20:5(5Z,8Z,11Z,14Z,17Z)) (MNXM1091561; biggM:12dgr205n3)
- Phosphatidylcholine(18:2(9Z,12Z)/16:0) (MNXM1093779; biggM:pc182n6160)
- 1-18:2(9Z,12Z)-2-lysophosphatidylcholine (MNXM1091653; biggM:1agpc182)
- Triacylglycerol (20:5(5Z,8Z,11Z,14Z,17Z)/20:5(5Z,8Z,11Z,14Z,17Z)/16:0) (MNXM1094226; biggM:tag205n3205n3160)

The same reaction in each source database:
- BiGG PLDAGAT_EPA_EPA_PALM_PC_8_c (Phospholipid: diacylglycerol acyltransferase (20:5(5Z,8Z,11Z,14Z,17Z)/20:5(5Z,8Z,11Z,14Z,17Z)/16:0)): 1-18:2(9Z,12Z)-2-lysophosphatidylcholine + Triacylglycerol (20:5(5Z,8Z,11Z,14Z,17Z)/20:5(5Z,8Z,11Z,14Z,17Z)/16:0) = 1,2-Diacyl-sn-glycerol(20:5(5Z,8Z,11Z,14Z,17Z)/20:5(5Z,8Z,11Z,14Z,17Z)) + Phosphatidylcholine(18:2(9Z,12Z)/16:0)
